AP3B2 (Homo sapiens): relations recorded in Comparative Toxicogenomics Database
Pathway Commons computed the links between genes from records about chemicals. Many just mean that two genes share a chemical or a treatment in the cited papers.

AP3B2 has its expression controlled by INS [PMID 28628672].
AP3B2 is affected by 2,2',4,4',5,5'-hexachlorobiphenyl [PMID 20638727]; 3-isobutyl-1-methyl-7H-xanthine [PMID 28628672]; Licochalcone B [PMID 33647349]; Manganese [PMID 17175027]; N(alpha)-methyl-L-tryptophan [PMID 31054353]; amphotericin B [PMID 28534445]; aristolochic acid A [PMID 33212167]; benzo[a]pyrene [PMID 27901495, 35870112]; bisphenol A [PMID 28628672]; cisplatin [PMID 27392435]; dexamethasone [PMID 28628672]; diazinon [PMID 22964155]; dioxygen [PMID 17175027]; entinostat [PMID 27188386]; indometacin [PMID 28628672]; manganese(II) chloride [PMID 17175027]; testosterone [PMID 33359661]; urethane [PMID 28818685]; valproic acid [PMID 29154799].